MESDC2: innate immunity interactions
Curated in InnateDB. Organism: Homo sapiens.

- APP physically associates with MESDC2 (physical association). protein array, PMID 21832049